Reaction: all-trans-phytofluene (MNXM1364456) + a reduced two electron carrier (MNXM36) + O2 (MNXM735438) = all-trans-zeta-carotene (MNXM726184) + Acceptor (MNXM8975) + 2 H2O (WATER)
Not balanced or not checked.
Compounds:
- all-trans-phytofluene (MNXM1364456; chebi:28129), C40H62, charge 0, SMILES CC(C)=CCC/C(C)=C/CC/C(C)=C/C=C/C(C)=C/C=C/C=C(\C)CC/C=C(\C)CC/C=C(\C)CCC=C(C)C
- a reduced two electron carrier (MNXM36; metacycM:Donor-H2), H4*, charge 0, SMILES [H][*]([H])([H])[H]
- O2 (MNXM735438; chebi:15379), O2, charge 0, SMILES O=O
- all-trans-zeta-carotene (MNXM726184; chebi:28068), C40H60, charge 0, SMILES CC(C)=CCC/C(C)=C/CC/C(C)=C/C=C/C(C)=C/C=C/C=C(C)/C=C/C=C(\C)CC/C=C(\C)CCC=C(C)C
- Acceptor (MNXM8975; keggC:C00028)
- H2O (WATER; mnx:WATER), H2O, charge 0, SMILES [H]O[H]

The same reaction in each source database:
- ModelSEED: O2 + Phytofluene + Donor-H2 = 2 H2O + zeta-Carotene + Acceptor

Names: RXN-8024.d
EC numbers: 1.14.99.-
Source identifiers: ModelSEED rxn28385
MetaNetX MNXR178270
